Formononetin promotes angiogenesis through the estrogen receptor alpha-enhanced ROCK pathway
Formononetin promotes angiogenesis through the estrogen receptor alpha-enhanced ROCK pathway. Shang Li, et al. Sci Rep. 2015;5:16815. PMC4645220, F13

. Formononetin induced pro-angiogenic actin stress fiber formation and cell migration in endothelial cells involving ERα/ROCKII signaling pathways as major regulators.

Automatic matches of the figure's words to Homo sapiens gene names (unchecked): LIMK1, LIMK2, MMP2, MMP9
